Possible Homo sapiens genes, matched automatically to the figure's text: IL1B, IFNG, IRAK1
Possible Mus musculus genes, matched automatically to the figure's text: Ifng, Tlr4, Irak1

Caption: Anti-inflammatory and anti-oxidative stress effects of silymarin. Sallymarin increases the transcriptional activity of Nrf2. Regulation of the expression of antioxidant genes is critical for controlling oxidative stress and maintaining physiological homeostasis. Of the various regulatory pathways, the Keap1-Cul3-Rbx1, Antioxidants axis is the most important regulator of Nrf2 activity. Sallymarin also reduces the expression of the TLR-4 pathway, which leads to a decrease in NF-KB activity and the production of inflammatory mediators. Silymarin also modulates the immune response, leading to the production of NETS by noutrophil and reducing the overproduction of inflammatory and oxidative factors by immune responses. Anti-inflammatory effects of silymarin. TLR, Toll-like receptor; NF-κB, nuclear factor kappa B; IkB, inhibitor of kappa B; PUSFA, polyunsaturated fatty acids; TNF-α, tumor necrosis factor-alpha; IFNs, interferons; IL, interleukin.
Paper: The favorable impacts of silibinin polyphenols as adjunctive therapy in reducing the complications of COVID-19: A review of research evidence and underlying mechanisms. Vali Musazadeh, et al. Biomed Pharmacother. 2022 Aug 22 ;154:113593-113593. PMC9393179, F3
Pathway figure: Favorable impacts of silibinin polyphenols as adjunctive therapy in reducing the complications of COVID-19: A review of research evidence and underlying mechanisms
